Pathway figure: MiR-942-3p as a Potential Prognostic Marker of Gastric Cancer Associated with AR and MAPK/ERK Signaling Pathway
Paper: MiR-942-3p as a Potential Prognostic Marker of Gastric Cancer Associated with AR and MAPK/ERK Signaling Pathway. Wenjia Liu, et al. Curr Issues Mol Biol. 2022 Sep;44(9):3835-3848. PMC9498168, F6a
Automatic matches of the figure's words to Homo sapiens gene names (unchecked): SPINK7, ABCC9, MAL, MRTFA, TIRAP, CLEC3A, TXLNB, TIAM1, IL1A, PDE1C, SLITRK3, ABCG5, SYNM, DYNAP, KCNN3, DSG3, TMEM255A, MYEF2, PLN, UPK1A, MEMO1, ADH1B, AKAP12, FOS, FOSB, FOSL1, FOSL2, MPP7, CHAF1B, ATP2B4, CASR, MAPK10, RGMB, DTNA, GRID2, AR, RGS4, CADM2, POLD3, SFRP1, TMPRSS11A, SMLR1, LTF, SLC9A4, EPM2A, NHLRC1, TMEM74, KLF2, GLUL, DSTN, PRDM1, DUSP19, PIM2, GRIA2, GRIK3, SOX6, NR4A3, SDR9C7, HEYL, MYOM2, DZIP1, PI15, SYT14, E2F7, NHS, ATPAF1, SATB2, SOAT1, STAT1, STAT2, STAT3, STAT4, STAT6, STAT5A, STAT5B, CCNA2, GABBR1, GABBR2, MORC1, ZNF99, ERP27, FBN3, MZT1, CTSV, AKAP1, MGA, MGAM, IL2RA, FOXC1, FOXC2, CADPS, SIX4, DMP1, DMTF1, KLK2, GINS4, ABHD1, CLSPN, GPR19, MTBP, RIPK2, SFTA3, BYSL, RAG2, SCN8A, SOX4, ANLN, MC2R, RBL1, ERMN, SOX2, EPB42, F13A1, TGM1, TGM2, TGM3, TGM4, TGM5, TGM6, TGM7, CCDC17, OPRK1, DLK1

Caption: Network diagram of miRNAs regulating mRNAs. (a) Regulatory network between five miRNAs and 196 target genes. Red triangles mean 3 up-regulated miRNAs, blue arrows mean 2 down-regulated miRNAs, (b) green rhomboids mean 121 up-regulated mRNAs, and (c) yellow circles mean 75 down-regulated mRNAs.
